DGKD (Homo sapiens): relations recorded in Recon X
The pairs below are inferred automatically from reactions and complexes. Any citations are for those, not for the pair itself.

DGKD catalyses a step that follows the step catalysed by AGPAT1; AGPAT2; AGPAT4; AGPAT5; GPAT4; LPL [PMID 1969408]; MOGAT1; MOGAT2; PLCB3 [PMID 1333955, 1374290, 1376928, 1599430, 1644792, 1705565 and 40 more]; PLCB4 [PMID 1333955, 1644792, 2167438, 2175712, 2550068, 2841328 and 32 more]; PLCD1 [PMID 1333955, 1644792, 2167438, 2175712, 2550068, 2841328 and 33 more]; PLCD3 [PMID 1333955, 1644792, 2167438, 2175712, 2550068, 2841328 and 32 more]; PLCD4 [PMID 1644792, 2167438, 7607669, 7612006, 7633416, 7789993 and 16 more]; PLCE1 [PMID 1333955, 1644792, 2167438, 2175712, 2550068, 2841328 and 32 more]; PLCG1 [PMID 1333955, 1644792, 2167438, 2175712, 2550068, 2841328 and 32 more]; PLCG2 [PMID 1333955, 1374290, 1376928, 1599430, 1644792, 1705565 and 41 more]; PLCH1 [PMID 1333955, 1644792, 2167438, 2175712, 2550068, 2841328 and 32 more]; PLCH2 [PMID 1333955, 1644792, 2167438, 2175712, 2550068, 2841328 and 32 more]; PLCL1 [PMID 1644792, 2167438, 7607669, 7612006, 7633416, 7789993 and 16 more]; PLCXD2 [PMID 1644792, 2167438, 7607669, 7612006, 7633416, 7789993 and 16 more]; PLCZ1 [PMID 1333955, 1644792, 2167438, 2175712, 2550068, 2841328 and 32 more]; PLD2 [PMID 3135804, 9395408, 9582313, 11182251]; SGMS1 [PMID 14685263, 17449912].
DGKD catalyses a step that precedes the step catalysed by CDS1 [PMID 9115637]; CEPT1; CHPT1; DGAT1 [PMID 11481335]; DGAT2 [PMID 11481335]; LPL [PMID 1969408]; PLD2 [PMID 3135804, 11182251]; SELENOI.
DGKD controls consumption of diglyceride; phosphatidate(2-).
DGKD controls production of diglyceride; phosphatidate(2-).